Pathway figure: Complement System and Antibody Mediated Transplant Rejection
Paper: The Complement System and Antibody Mediated Transplant Rejection. Erik Stites, et al. J Immunol. ;195(12):5525-5531. PMC4672393, Figure 1
Text mining of the figure suggests these Homo sapiens genes: FH, CR1, C4A, C4B, C5

Caption: A) The classical pathway of complement is activated when C1q binds to IgG clustered on endothelial HLA. Each C1q deposits multiple C4 molecules on target surfaces. Efficient complement regulation stops the reaction before C3 molecules are deposited. In contrast, complete complement activation results in covalent fixation of multiple C3 fragments to the target tissue. This process is augmented by the alternative pathway amplification loop, although several regulatory proteins control the alternative pathway. Complement regulatory proteins metabolize the C3b to iC3b and then to C3dg. B) Complete complement activation generates several biologically active products, including C3a, C3b, C5a, and C5b-9. Abbreviations: C4bp, C4 binding protein; CR1, complement receptor 1; fI, Factor I; fH, Factor H; MCP, membrane cofactor protein; DAF, decay accelerating factor.
